Left side:
- salicylate: CHEBI:30762; formula C7H5O3, charge -1; SMILES O=C([O-])c1ccccc1O
- NADPH [NADPH(4−)]: CHEBI:57783; formula C21H26N7O17P3, charge -4; SMILES NC(=O)C1=CN([C@@H]2O[C@H](COP(=O)([O-])OP(=O)([O-])OC[C@H]3O[C@@H](n4cnc5c(N)ncnc54)[C@H](OP(=O)([O-])[O-])[C@@H]3O)[C@@H](O)[C@H]2O)C=CC1
- ATP [ATP(4−)]: CHEBI:30616; formula C10H12N5O13P3, charge -4; SMILES Nc1ncnc2c1ncn2[C@@H]1O[C@H](COP(=O)([O-])OP(=O)([O-])OP(=O)([O-])[O-])[C@@H](O)[C@H]1O
- H(+) [hydron]: CHEBI:15378; formula H, charge 1; SMILES [H+]
Right side:
- salicylaldehyde: CHEBI:16008; formula C7H6O2, charge 0; SMILES O=Cc1ccccc1O
- AMP [adenosine 5'-monophosphate(2−)]: CHEBI:456215; formula C10H12N5O7P, charge -2; SMILES Nc1ncnc2c1ncn2[C@@H]1O[C@H](COP(=O)([O-])[O-])[C@@H](O)[C@H]1O
- diphosphate [diphosphate(3−)]: CHEBI:33019; formula HO7P2, charge -3; SMILES O=P([O-])([O-])OP(=O)([O-])O
- NADP(+) [NADP(3−)]: CHEBI:58349; formula C21H25N7O17P3, charge -3; SMILES NC(=O)c1ccc[n+]([C@@H]2O[C@H](COP(=O)([O-])OP(=O)([O-])OC[C@H]3O[C@@H](n4cnc5c(N)ncnc54)[C@H](OP(=O)([O-])[O-])[C@@H]3O)[C@@H](O)[C@H]2O)c1
Reaction SMILES (left to right): O=C([O-])C1=C(O)C=CC=C1.NC1=NC=NC2=C1N=CN2[C@@H]1O[C@H](COP(=O)([O-])OP(=O)([O-])OP(=O)([O-])[O-])[C@@H](O)[C@H]1O.NC(=O)C1=CN([C@@H]2O[C@H](COP(=O)([O-])OP(=O)([O-])OC[C@H]3O[C@@H](N4C=NC5=C4N=CN=C5N)[C@H](OP(=O)([O-])[O-])[C@@H]3O)[C@@H](O)[C@H]2O)C=CC1.[H+]>>[H]C(=O)C1=CC=CC=C1O.NC1=NC=NC2=C1N=CN2[C@@H]1O[C@H](COP(=O)([O-])[O-])[C@@H](O)[C@H]1O.O=P([O-])([O-])OP(=O)([O-])O.NC(=O)C1=CC=C[N+]([C@@H]2O[C@H](COP(=O)([O-])OP(=O)([O-])OC[C@H]3O[C@@H](N4C=NC5=C4N=CN=C5N)[C@H](OP(=O)([O-])[O-])[C@@H]3O)[C@@H](O)[C@H]2O)=C1
Status: approved, chemically balanced.

Enzymes curated in Swiss-Prot (1 proteins, 1 organisms):
- Neurospora crassa (strain ATCC 24698 / 74-OR23-1A / CBS 708.71 / DSM 1257 / FGSC 987): NCU05000, Carboxylic acid reductase (Q7RW48; physiological direction left-to-right; experimental; PMID:27917101)

Literature: PMID:27917101

These participants make up RHEA:68880: salicylate + NADPH + ATP + H(+) = salicylaldehyde + AMP + diphosphate + NADP(+)
Gene Ontology function: GO:0047683 aryl-aldehyde dehydrogenase (NADP+) activity
Specific form of: an aromatic aldehyde + AMP + diphosphate + NADP(+) = an aromatic carboxylate + NADPH + ATP + H(+) (RHEA:19229)
